Antimony trichloride
KEGG compound C15235
Also called: Antimony(III) chloride; Trichlorostibine

Properties:
Formula: SbCl3
Exact mass: 225.8104
Mol weight: 228.11

Cross-references:
CAS: 10025-91-9
PubChem: 17396232
NIKKAJI: J43.674G
